Ortholog: Hermansky-Pudlak syndrome 1 protein
KEGG ortholog K20193
Symbol: HPS1

Diseases:
* Hermansky-Pudlak syndrome (H00166)

Functional classification:
* KEGG Orthology (KO) > Brite Hierarchies > Protein families: genetic information processing > Membrane trafficking
* Membrane trafficking > Endosome - Lysosome transport > Others > BLOC-3 complex

Genes in model organisms:
* Homo sapiens (human): HPS1
* Mus musculus (house mouse): Hps1
* Drosophila melanogaster (fruit fly): HPS1
* Rattus norvegicus (rat): Hps1
* Danio rerio (zebrafish): hps1

Cross-references:
* GO: 0031085

References:
* Martina JA et al. BLOC-3, a protein complex containing the Hermansky-Pudlak syndrome gene products HPS1 and HPS4. J Biol Chem 278:29376-84 (2003) doi:10.1074/jbc.M301294200
